Caption: The metabolic pathway of N-acetylglucosamine (GlcNAc) synthesis in C. glutamicum.
Paper: Metabolic engineering of Corynebacterium glutamicum S9114 based on whole-genome sequencing for efficient N-acetylglucosamine synthesis. Chen Deng, et al. Synth Syst Biotechnol. 2019 Sep;4(3):120-129. PMC6558094, F1
Pathway figure: The metabolic pathway of N-acetylglucosamine (GlcNAc) synthesis in C
